# References for The Sea Anemone Peptide Toxin Class III (ShI) Family (TC 8.B.17)

Columbus-Shenkar, Y.Y., M.Y. Sachkova, J. Macrander, A. Fridrich, V. Modepalli, A.M. Reitzel, K. Sunagar, and Y. Moran. (2018). Dynamics of venom composition across a complex life cycle. Elife 7:.
Fogh, R.H., W.R. Kem, and R.S. Norton. (1990). Solution structure of neurotoxin I from the sea anemone Stichodactyla helianthus. A nuclear magnetic resonance, distance geometry, and restrained molecular dynamics study. J. Biol. Chem. 265: 13016-13028.
Fraz√£o, B., V. Vasconcelos, and A. Antunes. (2012). Sea anemone (Cnidaria, Anthozoa, Actiniaria) toxins: an overview. Mar Drugs 10: 1812-1851.
Monastyrnaya, M.M., R.S. Kalina, and E.P. Kozlovskaya. (2022). The Sea Anemone Neurotoxins Modulating Sodium Channels: An Insight at Structure and Functional Activity after Four Decades of Investigation. Toxins (Basel) 15:.
Moran, Y., D. Gordon, and M. Gurevitz. (2009). Sea anemone toxins affecting voltage-gated sodium channels--molecular and evolutionary features. Toxicon 54: 1089-1101.
Moran, Y., G. Genikhovich, D. Gordon, S. Wienkoop, C. Zenkert, S. Ozbek, U. Technau, and M. Gurevitz. (2012). Neurotoxin localization to ectodermal gland cells uncovers an alternative mechanism of venom delivery in sea anemones. Proc Biol Sci 279: 1351-1358.
Moran, Y., H. Weinberger, A.M. Reitzel, J.C. Sullivan, R. Kahn, D. Gordon, J.R. Finnerty, and M. Gurevitz. (2008). Intron retention as a posttranscriptional regulatory mechanism of neurotoxin expression at early life stages of the starlet anemone Nematostella vectensis. J. Mol. Biol. 380: 437-443.
Sachkova, M.Y., S.A. Singer, J. Macrander, A.M. Reitzel, S. Peigneur, J. Tytgat, and Y. Moran. (2019). The Birth and Death of Toxins with Distinct Functions: A Case Study in the Sea Anemone Nematostella. Mol Biol Evol 36: 2001-2012.